# mGlu8 receptor
Class: G protein-coupled receptor
Family: Metabotropic glutamate receptors
Genes: human GRM8; mouse Grm8; rat Grm8

Ligands:
Endogenous: L-glutamic acid (agonist; pEC50 4.9-5.6; human; PMID 10443583)
Endogenous: L-glutamic acid (agonist, full agonist; pIC50 5.0-5.7; human; PMID 9473604, 10216218)
Endogenous: L-serine-O-phosphate (agonist, full agonist, non-selective; pIC50 6.2-7.2; human; PMID 9473604, 10216218)
(1S,3R)-ACPD (agonist, full agonist; pEC50 4.3; rat; PMID 9016353)
(1S,3R)-ACPD (agonist, full agonist; pEC50 4.4; human; PMID 9473604)
(R,S)-4-PPG (agonist, full agonist; pEC50 6.7; human; PMID 10336568, 10866390, 11166323)
(S)-3,4-DCPG (agonist, full agonist; pEC50 7.5; human; PMID 11166323)
ACPT-I (agonist, partial agonist; pEC50 5.1; rat; PMID 10771029)
D-AP4 (agonist, full agonist; pEC50 5.5; human; PMID 9473604)
L-AP4 (agonist, full agonist, non-selective; pIC50 7.0-7.2; human; PMID 10216218)
L-AP4 (agonist, full agonist; pEC50 6.2; rat; PMID 9016353)
L-CCG-I (agonist, full agonist; pIC50 6.1-6.3; human; PMID 10216218)
L-CCG-I (agonist, full agonist; pEC50 6.2; rat; PMID 9016353)
[3H]AP4 (agonist, full agonist; pKd 6.6-6.7; human; PMID 10216218)
eglumegad (agonist, full agonist; pEC50 5.1; human; PMID 10216218)
AZ12216052 (allosteric modulator, positive; pKB 5.4; PMID 29514854)
AZ12216052 (allosteric modulator, positive; pEC50 6.0; human; PMID 20385173)
VU0155094 (allosteric modulator, positive; pKB 5.0; human; PMID 25225882)
VU0422288 (allosteric modulator, positive; pKB 6.7; human; PMID 25225882)
VU6081679 (allosteric modulator, positive; pEC50 6.7; rat; PMID 42460925)
VU6081679 (allosteric modulator, positive, selective; pEC50 6.8; human; PMID 42460925)
VU6081679 (allosteric modulator, positive; pEC50 6.7; mouse; PMID 42460925)
α-methylserine-O-phosphate (antagonist; pIC50 5.3; rat; PMID 12769621)
CPPG (antagonist; pKi 6.3; rat; PMID 10719229)
DCG-IV (antagonist; pIC50 5.5; human; PMID 10216218)
LY341495 (antagonist; pIC50 6.8; human; PMID 9680254)
MAP4 (antagonist; pIC50 5.1-7.6; rat; PMID 9016353, 10719229)
MPPG (antagonist, non-selective; pIC50 4.3; human; PMID 9473604)